Prmt8, protein arginine N-methyltransferase 8 (Mus musculus)

Lipid-related gene in the LIPID MAPS Proteome Database (LMP003654). Gene ID 381813. UniProt Q6PAK3.

Synonyms: Hrmt1l3; Hrmt1l4
Alternate names: protein arginine N-methyltransferase 8; HMT1 hnRNP methyltransferase-like 3; protein arginine N-methyltransferase 4; heterogeneous nuclear ribonucleoprotein methyltransferase-like 4; heterogeneous nuclear ribonucleoprotein methyltransferase-like protein 4
Map Location: 6 F3 6
EC Number: 2.1.1.-
Function: Membrane-associated arginine methyltransferase that can both catalyze the formation of omega-N monomethylarginine (MMA) and asymmetrical dimethylarginine (aDMA). Able to mono- and dimethylate EWS protein; however its precise role toward EWS remains unclear as it still interacts with fully methylated EWS (By similarity). {ECO:0000250}.
Similarity: Belongs to the class I-like SAM-binding methyltransferase superfamily. Protein arginine N- methyltransferase family. PRMT8 subfamily. {ECO:0000255 PROSITE- ProRule:PRU01015}.
Similarity: Contains 1 SAM-dependent MTase PRMT-type domain. {ECO:0000255 PROSITE-ProRule:PRU01015}.
Subcellular Location: Cell membrane {ECO:0000250}; Lipid-anchor {ECO:0000250}; Cytoplasmic side {ECO:0000250}.
Subunit: Homodimers and heterodimers with PRMT1 or PRMT2, recruiting PRMT1 to the cell membrane. Interacts with PRMT2 and FYN (via the SH3 domain). Interacts with EWS; independently of EWS methylation status (By similarity). {ECO:0000250}.
Tissue Specificity: Brain-specific. Only expressed in neurons, especially in the somatosensory and limbic systems, and a part of motor system. Highly expressed in all of the regions related to general somatosensory system. Expressed in most of the relay nuclei intervening the special somatosensory system, such as the auditory, visual and vestibular systems. Also present in forebrain limbic areas and thalamic nuclei relevant to limbic areas and in areas related to the motor system, such as the caudate putamen, Purkinje cells, inferior olivary nucleus and cerebellar nuclei. {ECO:0000269 PubMed:17512914}.
GO function: histone-arginine N-methyltransferase activity (ISS); histone methyltransferase activity (H4-R3 specific) (IBA); protein-arginine omega-N asymmetric methyltransferase activity (ISS); protein-arginine omega-N monomethyltransferase activity (ISS); protein heterodimerization activity (ISS); protein homodimerization activity (ISS); S-adenosylmethionine-dependent methyltransferase activity (ISS)
GO process: histone arginine methylation (IBA); histone H4-R3 methylation (IBA); histone methylation (ISS); peptidyl-arginine methylation (ISS); peptidyl-arginine methylation, to asymmetrical-dimethyl arginine (ISS); regulation of transcription, DNA-templated (IBA)
GO component: cytosol (IBA); plasma membrane (ISS)
Domains: Protein arginine N-methyltransferase; Ribosomal L11 methyltransferase, PrmA; S-adenosyl-L-methionine-dependent methyltransferase